(1R,2S)-Naphthalene 1,2-oxide <=> 1-Naphthol
KEGG reaction R07009

Equation:
(1R,2S)-Naphthalene 1,2-oxide <=> 1-Naphthol

Compounds:
- 1-Naphthol (C11714, C10H8O)
- (1R,2S)-Naphthalene 1,2-oxide (C14786, C10H8O)

Substrate-product pairs:
- 1-Naphthol / (1R,2S)-Naphthalene 1,2-oxide (RC01446)

Pathways:
- Metabolism of xenobiotics by cytochrome P450 (map00980)

Comment:
- spontaneous
